Organism: Clostridiaceae
Source: RegPrecise 3
Regulator type: RNA regulatory element
Genomes: Clostridium beijerincki NCIMB 8052 (2 genes); Clostridium perfringens ATCC 13124 (1 genes); Clostridium acetobutylicum ATCC 824 (4 genes); Clostridium cellulolyticum H10 (1 genes); Clostridium botulinum A str. ATCC 3502 (3 genes); Clostridium kluyveri DSM 555 (1 genes); Clostridium butyricum 5521 (1 genes); Clostridium nexile DSM 1787 (1 genes)

Regulated gene orthologs, most conserved first:
- mgtE (Magnesium transporter): 5 of 8 genomes (Cbei_3363, CAC0684, CBO0203, CKL_3588, CLONEX_03217)
- mntH (Manganese transport protein MntH): 2 of 8 genomes (Cbei_3364, CAC0685)
- mgtB (Magnesium-translocating P-type ATPase (EC 3.6.3.2)): 2 of 8 genomes (CPF_1153, CBO2869)
- rimM (16S rRNA processing protein RimM): 1 of 8 genomes (CAC0683)
- corA (Magnesium and cobalt transport protein CorA): 1 of 8 genomes (Ccel_2001)

Regulog: ykoK - Clostridiaceae
Biological process: Magnesium homeostasis
Effector: Magnesium ion, (Mg2+)
Regulator family: RF00380
